1,2-dihydro-beta-NADP (cpd34897) in ModelSEED biochemistry

formula C21H26N7O17P3, charge -4, mass 741.394; SMILES NC(=O)C1=CC=CN([C@@H]2O[C@H](COP(=O)([O-])OP(=O)([O-])OC[C@H]3O[C@@H](n4cnc5c(N)ncnc54)C(OP(=O)([O-])[O-])[C@@H]3O)[C@@H](O)[C@H]2O)C1; InChIKey SNZSFAQYVLPEBZ-FUXVTKQXSA-J

Synonyms: 2-dihydro-nicotinamide adenine dinucleotide phosphate; 2DHNADP

MetaCyc CPD-18085

Formed in:
- NADP + Donor-H2 <=> H+ + Acceptor + 1,2-dihydro-beta-NADP (rxn43351)
- NADPH <=> 1,2-dihydro-beta-NADP (rxn46303)
Consumed in:
- O2 + H+ + 1,2-dihydro-beta-NADP => NADP + H2O2 (rxn43935)